L-proline degradation into L-glutamate in Homo sapiens (Human)

Class: Amino-acid degradation

Sub-pathway: L-glutamate from L-proline
Step 1 of 2: Proline dehydrogenase 1, mitochondrial, gene PRODH, UniProt O43272, EC 1.5.5.2
  L-proline + a quinone = (S)-1-pyrroline-5-carboxylate + a quinol + H(+) [RHEA:23784] PMID:15662599
  Cofactors: FAD
  Location: Mitochondrion matrix
  Function: Converts proline to delta-1-pyrroline-5-carboxylate.
Step 2 of 2: Delta-1-pyrroline-5-carboxylate dehydrogenase, mitochondrial, gene ALDH4A1, UniProt P30038, EC 1.2.1.88
  L-glutamate 5-semialdehyde + NAD(+) + H2O = L-glutamate + NADH + 2 H(+) [RHEA:30235] PMID:22516612
  Location: Mitochondrion matrix
  Evidence for the pathway: experimental (PMID:22516612)
